One subsystem of Kluyveromyces_marxianus-GEM, a genome-scale metabolic model of Kluyveromyces marxianus: 7 reactions and 6 genes.

1. ATP:thiamine diphosphotransferase, EC 2.7.6.2
   ATP + H+ + thiamine -> AMP + TDP  (cytoplasm)
   Genes: KLMA_40487 or THI80

2. ATP:thiamine-diphosphate phosphotransferase, EC 2.7.4.15, 2.7.6.2
   ATP + TDP -> ADP + 2 H+ + TTP  (cytoplasm)
   Genes: KLMA_40487 or THI80

3. ATP:4-amino-5-hydroxymethyl-2-methylpyrimidine 5-phosphotransferase, EC 2.7.1.49
   4-amino-5-hydroxymethyl-2-methylpyrimidine + ATP -> 4-amino-2-methyl-5-phosphomethylpyrimidine + ADP + H+  (cytoplasm)
   Genes: THI20

4. ATP:4-amino-2-methyl-5-phosphomethylpyrimidine phosphotransferase, EC 2.7.4.7
   4-amino-2-methyl-5-phosphomethylpyrimidine + ATP -> 4-amino-2-methyl-5-diphosphomethylpyrimidine + ADP  (cytoplasm)
   Genes: THI20

5. 2-methyl-4-amino-5-hydroxymethylpyrimidine-diphosphate:4-methyl-5-(2-phosphoethyl)-thiazole 2-methyl-4-aminopyridine-5-methenyltransferase, EC 2.5.1.3
   4-amino-2-methyl-5-diphosphomethylpyrimidine + 4-methyl-5-(2-phosphonooxyethyl)thiazole + 3 H+ -> diphosphate + TMP  (cytoplasm)
   Genes: THI6

6. ATP:4-methyl-5-(2-hydroxyethyl)-thiazole 2-phosphotransferase, EC 2.7.1.50
   5-(2-hydroxyethyl)-4-methylthiazole + ATP -> 4-methyl-5-(2-phosphonooxyethyl)thiazole + ADP + H+  (cytoplasm)
   Genes: THI6

7. L-cysteine:[ThiI] sulfurtransferase, EC 2.8.1.7
   [enzyme]-cysteine + L-cysteine <-> [enzyme]-S-sulfanylcysteine + L-alanine  (cytoplasm)
   Genes: KLMA_60222 or NFS1

Subsystem: Thiamine metabolism